Mechanism of action of TatNrf2mer
Targeting the Nrf2 Signaling Pathway in the Retina With a Gene-Delivered Secretable and Cell-Penetrating Peptide. Cristhian J. Ildefonso, et al. Invest Ophthalmol Vis Sci. 2016 Feb;57(2):372-386. PMC5110262, F9

Mechanism of action of TatNrf2mer. The Nrf2mer peptide is derived from the Nrf2 gene domain that binds Keap-1 and penetrates cells when fused to the Tat peptide. Once inside the cell, the TatNrf2mer binds to Keap-1 liberating Nrf2, which can translocate into the nucleus where it induces the expression of antioxidant genes (e.g., NqO1 and HO-1). These genes then reduce the ROS within therefore protecting the cell from the deleterious effects of free radicals.

Candidate Mus musculus genes, from OCR of the figure and alias matching: Keap1, 106821731, Maf
